SynGO synapse annotation of Ppfia2
Organism: Mus musculus
Type: Gene Ontology causal activity model
Rationale: Cultured hippocampal neurons stained with antibodies against the active zone protein Bassoon, synaptic vesicle proteins - synapsin or vGlut, and liprin alpha 2 were imaged using STED microscopy. Pairwise stainings of synapses in side view were analyzed for all known active zone proteins including Liprin alpha 2 with Bassoon. To assess the localization of each protein within and outside the active zone, two masks were generated (Fig. 1A): one that outlined the nerve terminal (vGlut1 or Synapsin; Fig. 1A, blue), and one that defined the active zone (BassoonN; Fig. 1A, green). The area associated with the active zone for each protein was quantified (Fig. 1A, yellow) and compared with the area of the same protein outside the active zone (Fig. 1A, red), normalized to the sum of the area of active zone and nonactive zone com- ponents (Fig. 1E). This provided a measure of signal distribution within a nerve terminal without accounting for the signal intensity within the area. The majority of the area stained for BassoonC, RIM1, ELKS2, RIM-BP2, and Munc13-1 was at the active zone (73-90%; Fig. 1E). Liprin-α2 was widespread in the presynaptic terminal with ~50% of positively stained area outside the active zone. Unlike other known active zone proteins for which the peak was within the active zone, the peak of Liprin-αlpha 2 was away from other active-zone proteins shifted toward the synaptic vesicle cloud. 20/01/2021 Dnyanada: No information on the specificity of the liprin-alpha2 antibody used in the study.. Experimental description: Experiments were performed on littermate pairs of WT Liprin-α3+/+ and Liprin-α3-/- mice generated in this study using CRISPR/Cas9 technology (Supplemental Methods and Fig. 2.

Annotated activities:
1. activity of Ppfia2 [cell-based assay, immunodetection assay, super-resolution microscopy: PMID 29439199]
   occurs in: presynaptic cytosol (part of glutamatergic synapse (part of hippocampal formation)) [PMID 29439199]

Gene products: Ppfia2